Reaction: beta-D-glucose (MNXM1364060) + ubiquinone-8 (MNXM1368798) = D-glucono-1,5-lactone (MNXM1369177) + ubiquinol-8 (MNXM191)
Mass and charge balanced.

The same reaction in each source database:
- ModelSEED: beta-D-Glucose + Ubiquinone-8 = Gluconolactone + Ubiquinol-8
- ModelSEED: beta-D-Glucose + Ubiquinone-8 = Gluconolactone + ubiquinol(8)
- VMH: beta D-glucose + Ubiquinone-8 => Ubiquinol-8 + Gluconolactone

Names: membrane-bound glucose dehydrogenase; D-glucose:ubiquinone oxidoreductase; GLUCDEHYDROG-RXN.c.metaexp.CPD-9956_UBIQUINONE-8; Glucose dehydrogenase (pyrroloquinoline-quinone); Quinoprotein glucose dehydrogenase; bound glucose dehydrogenase; glucose dehydrogenase; glucose dehydrogenase (PQQ-dependent); glucose dehydrogenase (pyrroloquinoline-quinone); mGDH; quinoprotein D-glucose dehydrogenase; quinoprotein glucose dehydrogenase; GLUCDEHYDROG-RXN.p.metaexp.CPD-9956_UBIQUINONE-8; GLUCDEHYDROG-RXN.c.chlamyexp.UBIQUINOL-8_UBIQUINONE-8; GLUCDEHYDROG-RXN.w.brachyexp.CPD-9956_UBIQUINONE-8; quinoprotein glucose dehydrogenase (PQQ, quinone)
EC numbers: 1.1.5.2 (quinoprotein glucose dehydrogenase (PQQ, quinone))
Source identifiers: ModelSEED rxn36726, ModelSEED rxn36729, ModelSEED rxn38878, ModelSEED rxn39001, VMH GNOXuq, VMH GNOXuqi
MetaNetX MNXR181994
